Microbial metabolites shape innate and innate-like anti-tumour immunity
Microbiota-derived metabolites as modulators of cancer immunotherapy response. Catherine Toner-Bartelds, et al. Nat Commun. 2026;17(NA). PMC13269703, F1

Microbiota-derived metabolites modulate both the innate-like (NKT cells, γδ T cells and MAIT cells [dark blue]) and innate (macrophages, DCs, and NK cells [light blue]) immune system, thereby impacting anti-tumour immunity. Mechanistically, secondary bile acids inhibit CXCL16 production by liver sinusoidal endothelial cells, which hinders NKT cell trafficking to the tumour. HMBPP binds to and induces a conformational change in BTN3A1/2/3 on both tumour and γδ T cells, leading to Vδ2 γδ T cells activation through interaction with the TCR. Presentation of 5-OP-RU on MR1 on CD4 T cells binds to the MAIT TCR, thereby activating MAIT cells, which in turn inhibit CD4 T cell proliferation. Depletion of L-serine by E. rectale promotes activation of NK cells via the MAPK pathway. The SCFAs butyrate and propionate reduce response to anti-CTLA-4 through downregulation of CD80/86 on DCs, which prevents co-stimulation of T cells. TMAO induces a type I interferon-dependent immunostimulatory phenotype in macrophages, which leads to CD8 T cell activation. Indoles, including IAA, bind to the AhR on macrophages to induce an immunosuppressive phenotype. Mouse studies are depicted by a mouse icon, while the association of the metabolite with immunotherapy outcome in human clinical studies is depicted by a human icon. BA, bile acid. NKT, natural killer T cell. HMBPP, (E)-4-hydroxy-3-methyl-but-2-enyl pyrophosphate. TCR, T cell receptor. BTN3A, butyrophilin subfamily 3 member A. 5-OP-RU, 5-(2-oxopropylideneamino)-6-d-ribitylaminouracil. MR1, major histocompatibility complex class I-related protein. MAIT, mucosal-associated invariant T cell. E. rectale, Eubacterium rectale. MAPK mitogen-activated protein kinase, DC dendritic cell, AhR aryl hydrocarbon receptor, GrzmB granzyme B, TMAO trimethylamine-N-oxide. Created in BioRender. Voest, E. (2026) https://BioRender.com/jpq4s68

Candidate Homo sapiens genes, from OCR of the figure and alias matching: CXCL16, AHR, IFNG, CD86, CD80, CCL2, FOSL2, FOS, BTN3A1, CD4, MR1
